beta-1-3-Galactans (cpd36896) in ModelSEED biochemistry

formula C30H50O26R2, charge 0; SMILES *O[C@@H]1O[C@H](CO)[C@H](O)[C@H](O[C@@H]2O[C@H](CO)[C@H](O)[C@H](O[C@@H]3O[C@H](CO)[C@H](O)[C@H](O[C@@H]4O[C@H](CO)[C@H](O)[C@H](O[C@@H]5O[C@H](CO)[C@H](O)[C@H](O*)[C@H]5O)[C@H]4O)[C@H]3O)[C@H]2O)[C@H]1O

Synonyms: (1,3-beta-D-galactosyl)n; a (1->3)-beta-D-galactan; a (1->3)-beta-D-galactopyranan

MetaCyc beta-1-3-Galactans

Formed in:
- H2O <=> beta-1-3-Galactans (rxn43029, EC 3.2.1.181)
- H2O + beta-1-3-Galactans <=> Galactose + beta-1-3-Galactans (rxn60816)